Organism: Pseudomonas aeruginosa PAO1
Location: Cytoplasmic Membrane
General function: transmembrane transport

Protein: Resistance-Nodulation-Cell Division (RND) triclosan efflux membrane fusion protein, TriB probable RND efflux membrane fusion protein precursor; Resistance-Nodulation-Cell Division (RND) triclosan efflux membrane fusion protein, TriB efflux membrane fusio (triB, PA0157); also called triB